# Rbp4
Organism: Mus musculus
Protein name: Retinol-binding protein 4

Receptors in cell-cell communication lists:
1. Stra6 (Receptor for retinol uptake STRA6): listed by Baccin 2020, CellChatDB v2, CellTalkDB, ConnectomeDB2025, LIANA mouse consensus, Skelly 2018; RBP4 signalling; secreted signaling; secreted ligand; curators' verdict: not expressed; PMID 33199363, 28689994, 28733465, 23959802
2. A0A0R4J115: listed by OmniPath ligrecextra; PMID 23959802
3. Tlr4 (Toll-like receptor 4): listed by ConnectomeDB2025; inferred from the human pair; PMID 33214151